A KEGG ortholog group

Reactions catalysed:
  3,6-Anhydro-D-galactonate <=> 2-Dehydro-3-deoxy-D-galactonate (R13758)

Pathways:
  Galactose metabolism (map00052)

This ortholog is 3,6-anhydro-D-galactonate cycloisomerase.
KEGG ortholog K29253
Symbol: danC
EC: 5.5.1.-
